Biosynthetic pathway of triterpenic acids in apple (Malus × domestica)
Multifunctional oxidosqualene cyclases and cytochrome P450 involved in the biosynthesis of apple fruit triterpenic acids. Christelle M. Andre, et al. New Phytol. 2016 Sep;211(4):1279-1294. PMC5089662, Figure 1

Biosynthetic pathway of triterpenic acids in apple (Malus × domestica). Triterpenes are synthesized via the mevalonic acid (MVA) pathway. The enzymes that catalyse the various steps are indicated in blue. IPP, isopentenyl diphosphate; DMAPP, dimethylallyl diphosphate; FPP, farnesyl diphosphate; OSC, oxidosqualene cyclase; CYP450, cytochrome P450. MdOSCs are underlined when they catalyse the production of the specific triterpene considered as a major component. CYP716A175 catalyses the three‐step oxidation of triterpene backbones at the C‐28 position.
